Molecular Pathways of Genistein Activity in Breast Cancer Cells
Molecular Pathways of Genistein Activity in Breast Cancer Cells. Evangelia K. Konstantinou, et al. Int J Mol Sci. 2024 May;25(10). PMC11122029, F2

Biosynthetic pathway of genistein
